Pathway figure: Polycystic Ovary Syndrome and Ferroptosis: Following Ariadne’s Thread
Paper: Polycystic Ovary Syndrome and Ferroptosis: Following Ariadne’s Thread. Styliani Geronikolou, et al. Biomedicines. 2024 Oct;12(10). PMC11505293, F4
Text mining of the figure suggests these Homo sapiens genes: GSTA2, ASCL4, GSTA1, NFE2L2, G6PD, GPX4, ACSL4, SOD2, SIRT3, PCBP2, PCBP1, SLC11A2, TFRC, NOX1, DPP4, IL6, HAMP, INS, NFKB1, HIF1A, TP53, PHF21A, TET2, TET1, PINK1, PTEN, ATM, MUC1, MUC7, GALNT14, SMAD2, ACVR1B, NEDD4L, FTL

Caption: PCOS-related FPT subnetwork; the KEGG FPT enriched pathway nodes are marked in red (as in Figure 3), and the mediating nodes are shown in white
